MNXR195866: R05592

Reaction: 2-Oxocyclohexane-1-carbonyl-CoA (MNXM1371925) + H2O (WATER) = H(+) (MNXM1) + 6-carboxyhexanoyl-CoA (MNXM727687)
Mass and charge balanced.
Compounds:
- 2-Oxocyclohexane-1-carbonyl-CoA (MNXM1371925; seedM:cpd06705), C28H40N7O18P3S, charge -4, SMILES CC(C)(COP(=O)([O-])OP(=O)([O-])OC[C@H]1O[C@@H](N2C=NC3=C(N)N=CN=C32)[C@H](O)[C@@H]1OP(=O)([O-])[O-])[C@@H](O)C(=O)NCCC(=O)NCCSC(=O)C1=C(O)CCCC1
- H2O (WATER; mnx:WATER), H2O, charge 0, SMILES [H]O[H]
- H(+) (MNXM1; mnx:PROTON), H, charge 1, SMILES [H+]
- 6-carboxyhexanoyl-CoA (MNXM727687; chebi:57360), C28H41N7O19P3S, charge -5, SMILES CC(C)(COP(=O)([O-])OP(=O)([O-])OC[C@H]1O[C@@H](N2C=NC3=C2N=CN=C3N)[C@H](O)[C@@H]1OP(=O)([O-])[O-])[C@@H](O)C(=O)NCCC(=O)NCCSC(=O)CCCCCC(=O)[O-]
EC numbers: 3.1.2.-

The same reaction in each source database:
- ModelSEED rxn03871 (R05592): H2O + 2-Oxocyclohexane-1-carbonyl-CoA = H+ + Pimeloyl-CoA
